Organism: Homo sapiens
Source: DisGeNet, disease

Members (2):
1. PIK3R5, SETX

Category: SPINOCEREBELLAR ATAXIA, AUTOSOMAL RECESSIVE 1